Signed pathway graph from Reactome. Organism: Homo sapiens.

- AMP activates or gives rise to (+) adenosine; phosphate
- H2O activates or gives rise to (+) adenosine; phosphate
- ADP activates or gives rise to (+) phosphate
- NT5C1B activates or gives rise to (+) phosphate

Genes (1): NT5C1B

Pathway: Hydrolysis of cytosolic nucleoside 5'-monophosphates by 5'-nucleotidase cytosolic IB